SynGO synapse annotation of Rps16
Organism: Mus musculus
Type: Gene Ontology causal activity model
Rationale: 18/5/2018 Pim rule: NAS_CPLX_1 rationale: Ribosomes are present in the axonal compartment (Fig.1, RL22 used as marker protein using the RiboTag mouse line; electron and fluorescence microscopy) and protein translation is shown to occur in this compartment (PMID:27321671). RS16 is a generally accepted constituent of the ribosome. No functions of RS16 are known independent from the ribosomal complex. Inference to term "translation (GO:0006412)" occurs_in "presynapse (GO:0098793)" is trivial. C_ref CC: SynGO ID #1681 ("presynaptic ribosome") P_inf CC: SynGO ID #3209 P_inf CC additional: - Collins et al.(2006), PMID:16635246, consensus, prep:psd - Distler et al.(2014), PMID:25211037, Table S1, prep:synapse Complex membership: RS16 protein is a fixed member of the 40S ribosomal subunit complex. - Shown in crystal structure (PMID:28138070, see Fig.1, name: us9) - GO annotations to "structural constituent of ribosome (GO:0003735)" (ISO and IEA). Experimental description: "In-depth protein profiling of the postsynaptic density from mouse hippocampus using data-independent acquisition proteomics."
Gene products: Rps16

Annotated activities:
1. activity of Rps16 [author statement without traceable support: PMID 25211037]
   part of: translation at presynapse [PMID 25211037]